Relations of Homo sapiens ZNF853 in Comparative Toxicogenomics Database, through Pathway Commons
Gene-to-gene relations here were derived automatically, often by joining two papers through a shared chemical. They need not mean that one gene acts on the other.

ZNF853 has its expression controlled by NOG [PMID 27188386]; TGFB1 [PMID 30165855].
ZNF853 is affected by 17beta-estradiol [PMID 30165855]; 4,4'-sulfonyldiphenol [PMID 27685785]; Licochalcone B [PMID 33647349]; N(alpha)-methyl-L-tryptophan [PMID 31054353]; all-trans-retinoic acid [PMID 23724009, 33167477]; benzo[a]pyrene [PMID 27901495]; cisplatin [PMID 27392435]; dorsomorphin [PMID 27188386]; iron dichloride [PMID 35984750]; lead(0) [PMID 28903495]; methylarsonous acid [PMID 24625837]; niclosamide [PMID 36318118]; sunitinib [PMID 31533062]; valproic acid [PMID 23179753, 24383497, 26272509, 27188386, 28001369, 29154799].